SCNN1A (Homo sapiens): relations recorded in Comparative Toxicogenomics Database
This database curates links between chemicals and genes. Its gene-to-gene pairs are inferred by rule, often only because both genes are linked to the same chemical, so the cited papers may not show a direct effect.

SCNN1A has its expression controlled by ESR2 [PMID 19059307]; NOG [PMID 27188386]; TP53 [PMID 19946333].
SCNN1A is affected by 1-nitropyrene [PMID 19041380]; 17beta-estradiol [PMID 16555725, 19619570, 21185374, 32145629]; 2,3,7,8-tetrachlorodibenzodioxine [PMID 19619570, 20106945, 21632981, 33387578]; 5-aza-2'-deoxycytidine [PMID 23300844]; 5-fluorouracil [PMID 15352031]; 8-(4-chlorophenylthio)-cGMP [PMID 19359370]; Arsenic [PMID 25304211]; CH-223191 [PMID 28655636]; N(alpha)-methyl-L-tryptophan [PMID 31054353]; S-(1,2-dichlorovinyl)-L-cysteine [PMID 33725128]; aflatoxin B1 [PMID 20106945]; aldosterone [PMID 16555725, 18665318, 24269741]; all-trans-retinoic acid [PMID 16168501, 21934132]; amiloride [PMID 18398334, 18665318, 19359370]; amphotericin B [PMID 28534445]; belinostat [PMID 26272509, 27188386]; benzo[a]pyrene [PMID 20106945, 21632981, 27901495]; bisphenol A [PMID 29605410, 31601247]; bleomycin A5 [PMID 21040473]; butanal [PMID 26079696]; calcitriol [PMID 26485663]; cisplatin [PMID 23300844, 27392435]; copper(II) sulfate [PMID 19549813]; cortisol [PMID 17715387]; cyclosporin A [PMID 20106945].
SCNN1A is affected by dicrotophos [PMID 28302478]; dimethylarsinous acid [PMID 23487506]; dorsomorphin [PMID 27188386]; entinostat [PMID 26272509, 27188386]; ethanol [PMID 23378141, 28986285]; flutamide [PMID 16172422]; folic acid [PMID 23378141]; formaldehyde [PMID 28937961]; fulvestrant [PMID 31601247]; isotretinoin [PMID 18769122]; leflunomide [PMID 28988120]; lithium chloride [PMID 23527032]; mercury dibromide [PMID 26272509, 27188386]; methylarsonous acid [PMID 23487506]; panobinostat [PMID 26272509, 27188386]; paracetamol [PMID 22230336, 29067470]; phenylmercury acetate [PMID 27188386]; progesterone [PMID 16555725, 17939260, 21540246]; prothioconazole [PMID 35048155]; quercetin [PMID 21632981]; raloxifene hydrochloride [PMID 19059307]; silicon dioxide [PMID 25895662, 34973136]; sulforaphane [PMID 31838189]; tamoxifen [PMID 19059307]; testosterone [PMID 16172422].
SCNN1A is affected by trichostatin A [PMID 24935251, 26272509, 27188386]; valproic acid [PMID 17963808, 21427059, 23179753, 24383497, 25979313, 26272509 and 2 more].
SCNN1A is in a complex with SCNN1B [PMID 7499195, 12136275, 14681455, 15821171, 16423824, 21775436 and 1 more]; SCNN1D [PMID 12136275, 14681455, 15821171, 16423824, 21775436, 24043776]; SCNN1G [PMID 7499195, 12136275, 14681455, 15821171, 16423824, 21775436 and 1 more].